Ortholog: mannose-binding lectin
KEGG ortholog K20277
Symbol: bcl

[Pathways]
* Quorum sensing (map02024)

[Genes in model organisms]
* Pseudomonas aeruginosa PAO1: lecB

[References]
* Lameignere E et al. Structural basis of the affinity for oligomannosides and analogs displayed by BC2L-A, a Burkholderia cenocepacia soluble lectin. Glycobiology 20:87-98 (2010) doi:10.1093/glycob/cwp151
